Equation: (S)-2,3-epoxysqualene = beta-amyrin
Participants:
- (S)-2,3-epoxysqualene: CHEBI:15441; formula C30H50O, charge 0; SMILES CC(C)=CCC/C(C)=C/CC/C(C)=C/CC/C=C(\C)CC/C=C(\C)CC[C@@H]1OC1(C)C
- beta-amyrin [β-amyrin]: CHEBI:10352; formula C30H50O, charge 0; SMILES CC1(C)CC[C@]2(C)CC[C@]3(C)C(=CC[C@@H]4[C@@]5(C)CC[C@H](O)C(C)(C)[C@@H]5CC[C@]43C)[C@@H]2C1
Reaction SMILES (left to right): CC(C)=CCC/C(C)=C/CC/C(C)=C/CC/C=C(\C)CC/C=C(\C)CC[C@@H]1OC1(C)C>>[H][C@]12CC=C3[C@]4([H])CC(C)(C)CC[C@]4(C)CC[C@@]3(C)[C@]1(C)CC[C@@]1([H])C(C)(C)[C@@H](O)CC[C@]21C
Status: approved, chemically balanced.

Enzymes curated in Swiss-Prot (18 proteins, 12 organisms):
- Arabidopsis thaliana (Mouse-ear cress): BAS (B6EXY6; experimental; PMID:11247608); LUP2 (Q8RWT0; experimental; PMID:11247608); LUP1 (Q9C5M3; experimental; PMID:10930257, PMID:11247608)
- Barbarea vulgaris (Yellow rocket) (Erysimum barbarea): LUP5 (A0A0U2U4F3; physiological direction left-to-right; experimental; PMID:26333142, PMID:29603041)
- Betula platyphylla (Asian white birch): OSCBPY (Q8W3Z1; experimental; PMID:12736505)
- Bruguiera gymnorhiza (Burma mangrove) (Rhizophora gymnorhiza): BAS (A8CDT2; physiological direction left-to-right; experimental; PMID:17803686)
- Citrus sinensis (Sweet orange) (Citrus aurantium var. sinensis): OSC2 (A0A067FI21; physiological direction left-to-right; experimental; PMID:31371503)
- Glycyrrhiza glabra (Licorice): bAS1 (Q9MB42; physiological direction left-to-right; experimental; PMID:11510484)
- Kalopanax septemlobus (Castor aralia) (Acanthopanax septemlobus): BAS1 (A0A0S2IHL6; physiological direction left-to-right; experimental; PMID:29186583)
- Panax ginseng (Korean ginseng): OSCPNY1 (O82140; physiological direction left-to-right; experimental; PMID:9746369, PMID:29509695); OSCPNY2 (O82146; physiological direction left-to-right; by similarity; PMID:29509695)
- Pisum sativum (Garden pea) (Lathyrus oleraceus): OSCPSM (Q9LRH7; experimental; PMID:10848960); OSCPSY (Q9LRH8)
- Rhizophora stylosa (Bakau) (Red mangrove): M1 (A8C980; physiological direction left-to-right; experimental; PMID:17803686); M2 (A8C981; physiological direction left-to-right; experimental; PMID:17803686)
- Saponaria officinalis (Common soapwort) (Lychnis saponaria): bAS1 (A0AAW1L0L7; physiological direction left-to-right; experimental; PMID:39043959)
- Solanum lycopersicum (Tomato) (Lycopersicon esculentum): TTS1 (E7DN63; experimental; PMID:21059824); TTS2 (E7DN64; experimental; PMID:21059824)

Literature: PMID:17803686

Enzyme classification: EC 5.4.99.39, beta-amyrin synthase
Gene Ontology function: GO:0042300 beta-amyrin synthase activity
Rhea entry RHEA:31007.
